Organism: Homo sapiens

Ligands in cell-cell communication lists:
IL16 (Pro-interleukin-16): listed by Baccin 2019 (via LIANA), CellTalkDB, Cellinker (via LIANA), EMBRACE (via LIANA), LIANA consensus, LRdb, NicheNet v1, NicheNet v2, OmniPath ligrecextra, Ramilowski 2015, connectomeDB2020, iTALK; secreted ligand; literature supported; predicted; cytokine; PMID 32196115, 10479680, 16189514

Receptor: KCNJ10
Protein name: ATP-sensitive inward rectifier potassium channel 10